Secondary metabolite biosynthesis in Aspergillus thermomutatus (Neosartorya pseudofischeri)

Class: Secondary metabolite biosynthesis

Member: Arginine-containing cyclodipeptide synthase ankA, gene ankA, UniProt A0A397HK51, EC 6.3.2.-
  L-tyrosyl-tRNA(Tyr) + L-arginyl-tRNA(Arg) => cyclo(L-arginyl-L-tyrosyl) + tRNA(Tyr) + tRNA(Arg) + H(+) [RHEA:79847] PMID:36702957
  Evidence for the pathway: experimental (PMID:36702957)
Member: FAD-dependent monooxygenase ankC, gene ankC, UniProt A0A397HQ89, EC 1.14.13.-
  cyclo(L-arginyl-L-dehydrotyrosyl) + AH2 + O2 => cyclo(L-arginyl-(Z)-dehydro-3,4-dihydroxytyrosyl) + A + H2O [RHEA:80211] PMID:36702957
  Cofactors: FAD
  Location: Membrane; Single-pass membrane protein
  Evidence for the pathway: experimental (PMID:36702957)
Member: Cystathionine gamma-synthase-like protein ankD, gene ankD, UniProt A0A397HQN2, EC 2.5.1.-
  cyclo(L-arginyl-(Z)-dehydro-3,4-dihydroxytyrosyl) + O-acetyl-L-homoserine => cyclo(L-arginyl-(Z)-dehydro-4-O-homoseryl-tyrosyl) + acetate + H(+) [RHEA:80251] PMID:36702957
  Cofactors: pyridoxal 5'-phosphate
  Evidence for the pathway: experimental (PMID:36702957)
Member: NRPS-independent siderophore synthetase-like protein ankE, gene ankE, UniProt A0A397HK89, EC 6.-.-.-
  cyclo(L-arginyl-(Z)-dehydro-4-O-homoseryl-tyrosyl) + citrate + ATP => NK13650 B + AMP + diphosphate + H(+) [RHEA:80255] PMID:36702957
  Function: NRPS-independent siderophore synthetase-like protein; part of the ank cluster that mediates the biosynthesis of NK13650 C, a highly modified cyclo-arginine-tyrosine dipeptide (PubMed:36702957). AnkE is responsible of the production of NK13650 B via ligation of citrate to the ankD product (PubMed:36702957). Within the pathway, the cyclodipeptide synthase ankA acts as the scaffold-generating enzyme and is responsible for formation of the cyclo-Arg-Tyr diketopiperazine (cRY) from L-Arg and L-Tyr. The ankA product cRY is desaturated by the cytochrome P450 monooxygenase ankB to yield a dehydro-cyclodipeptide intermediate. The FAD-dependent monooxygenase ankC then installs the m-OH, ankD catalyzes the attachment of L-homoserine, and ankE ligates citrate to the ankD product to yield NK13650 B. The O-methyltransferase ankF is responsible for methylation of the C-17 phenol group of NK13650 B to produce NK13650 D. Amidation of NK13650 D with L-Asp by ankG then leads to the production of NK13650 C, whereas amidation of NK13650 B produces NK13650 A (PubMed:36702957).
  Evidence for the pathway: experimental (PMID:36702957)
Member: O-methyltransferase ankF, gene ankF, UniProt A0A397HK53, EC 2.1.1.-
  NK13650 B + S-adenosyl-L-methionine => NK13650 D + S-adenosyl-L-homocysteine + H(+) [RHEA:80259] PMID:36702957
  Evidence for the pathway: experimental (PMID:36702957)
Member: ATP-grasp enzyme ankG, gene ankG, UniProt A0A397HPF2
  NK13650 D + L-aspartate + ATP => NK13650 C + ADP + phosphate + H(+) [RHEA:80263] PMID:36702957
  NK13650 B + L-aspartate + ATP => NK13650 A + ADP + phosphate + H(+) [RHEA:80267] PMID:36702957
  Evidence for the pathway: experimental (PMID:36702957)
